# BMP2
Type: protein
Organism: Homo sapiens
Identifier: P12643
Protein name: Bone morphogenetic protein 2

Curated causal relations that act on it:
- IHH (Indian hedgehog protein) up-regulates BMP2 (indirect).
  Evidence (PMID 14973297; Homo sapiens): Ihh is found to be required for bmp-induced os-teogenesis of a limb-bud cell line in culture. Ihh sig-naling is directly required for the osteoblast lineage in developing long bones. Ihh functions in conjunction with other factors such as bmps to induce osteoblast differentiation. In vivo, ihh acts on potential progeni-tor cells to promote osteoblast differentiation and prevent chondrocyte differentiation.
  Evidence (PMID 22298955; Homo sapiens): Ihh is found to be required for bmp-induced os-teogenesis of a limb-bud cell line in culture. Ihh sig-naling is directly required for the osteoblast lineage in developing long bones. Ihh functions in conjunction with other factors such as bmps to induce osteoblast differentiation. In vivo, ihh acts on potential progeni-tor cells to promote osteoblast differentiation and prevent chondrocyte differentiation.
- BMP2 (Bone morphogenetic protein 2) up-regulates BMP2 by binding.
  Evidence (PMID 11178121; Homo sapiens, muscle): Bmps are dimeric proteins with a single interchain disulfide bond. The dimeric conformation is an absolute requirement for the biological action and interaction with receptors
- FGF2 (Fibroblast growth factor 2) increases the expression of BMP2 by transcriptional regulation (indirect).
  Evidence (PMID 15780951; Homo sapiens): Furthermore, FGF-2 and FGF-9 increased expression of other osteogenic factors BMP-2 and TGFbeta-1. Meanwhile, blocking endogenous FGF signaling, using a virally transduced dominant-negative FGF receptor (FgfR), resulted in drastically reduced expression of the BMP-2 gene, demonstrating for the first time that endogenous FGF/FgfR signaling is a positive upstream regulator of the BMP-2 gene in calvarial osteoblasts
- FGF9 (Fibroblast growth factor 9) increases the expression of BMP2 by transcriptional regulation (indirect).
  Evidence (PMID 22298955; Homo sapiens; FGF-2 and FGF-9 increased expression of other??osteogenic??factors??BMP-2??and TGFbeta-1.): Fgf-2 and fgf-9 increased expression of other osteogenic factors bmp-2 and tgf-beta1, and endogenous fgf/fgfr signaling is a positive upstream regulator of the bmp-2 gene in calvarial osteoblasts.
  Evidence (PMID 15780951; Homo sapiens; FGF-2 and FGF-9 increased expression of other??osteogenic??factors??BMP-2??and TGFbeta-1.): Fgf-2 and fgf-9 increased expression of other osteogenic factors bmp-2 and tgf-beta1, and endogenous fgf/fgfr signaling is a positive upstream regulator of the bmp-2 gene in calvarial osteoblasts.
- GLI2 (Transcription activator GLI2) increases the expression of BMP2 by transcriptional regulation (indirect).
  Evidence (PMID 16880529; Homo sapiens): The zinc finger transcription factor gli2 mediates bone morphogenetic protein 2 expression in osteoblasts in response to hedgehog signaling
- ITGB3 (Integrin beta-3) increases the expression of BMP2 by transcriptional regulation.
  Evidence (PMID 40993391; Homo sapiens, mesenchymal cell, pancreatic ductal carcinoma cell): SPP1 bound the CD61 receptor on mesenchymal PDAC cells to induce Bmp2 and Grem1 expression
- RUNX2 (Runt-related transcription factor 2) increases the expression of BMP2 by transcriptional regulation (indirect).
  Evidence (PMID 15765505; Homo sapiens): Runx2 is an important mediator of the expression of bmp-2 in response to fgf stimulation in cranial bone development
- SOSTDC1 (Sclerostin domain-containing protein 1) down-regulates the activity of BMP2 (indirect).
  Evidence (PMID 18032587; Mus musculus): SOSTDC1 is orthologous to a recently characterized murine antagonist of BMPs-2, -4, and -7
- GREM1 (Gremlin-1) down-regulates the activity of BMP2 by binding.
  Evidence (PMID 40993391; Homo sapiens, pancreatic ductal carcinoma cell): Mechanistically, SPP1 bound the CD61 receptor on mesenchymal PDAC cells to induce Bmp2 and Grem1 expression, and GREM1 inhibition of BMP signalling was required for Spp1 expression in epithelial cells, thereby forming an intercellular regulatory loop. Concomitant inactivation of Grem1 reverted the epithelial phenotype of Spp1 knockout to fully mesenchymal PDAC. Conversely, Grem1 heterozygosity combined with Spp1 knockout resulted in wild-type PDAC histology, a result that confirmed the direct antagonistic functions of these factors. Hence, mesenchymal and epithelial PDAC cell fates are determined by the reciprocal paracrine regulation of the soluble factors GREM1 and SPP1.
- Matrilin-1 - Matrilin-3 complex (complex: MATN1, MATN3) down-regulates the activity of BMP2 by binding.
  Evidence (PMID 27104523; Mus musculus, chondrocyte cell line): Binding of MATN3 with BMP-2 was determined by immunoprecipitation, solid phase binding, and surface plasmon resonance assays. In Matn3 KO mice, Smad1 activity was increased more in growth plate chondrocytes than in wild-type mice. Conversely, Matn3 overexpression in hypertrophic chondrocytes led to inhibition of Bmp-2-stimulated, BMP-responsive element-dependent Col X expression and Smad1 activity.
- NOG (Noggin) down-regulates BMP2 by binding.
  Evidence (PMID 12700180; Homo sapiens): Noggin acts by binding bmps, thus preventing them from binding to their receptors (180). Noggin binds with various degrees of affinity bmp-2, -4, -5, -6, and -7, gdf-5, gdf-6, and vg1, but not other members of the tgf- family of peptides